N-hydroxy-L-tetrahomomethionine + reduced [NADPH--hemoprotein reductase] + O2 = N,N-dihydroxy-L-tetrahomomethionine + oxidized [NADPH--hemoprotein reductase] + H2O + H(+)
Rhea reaction RHEA:25727

Left side:
- N-hydroxy-L-tetrahomomethionine [N-hydroxy-L-tetrahomomethioninate]: CHEBI:134668; formula C9H18NO3S, charge -1; SMILES CSCCCCCC[C@H](NO)C(=O)[O-]
- reduced [NADPH--hemoprotein reductase]: GENERIC:11964; reactive part FMNH2 (CHEBI:57618)
- O2 [dioxygen]: CHEBI:15379; formula O2, charge 0; SMILES O=O
Right side:
- N,N-dihydroxy-L-tetrahomomethionine [N,N-dihydroxy-L-tetrahomomethioninate]: CHEBI:134669; formula C9H18NO4S, charge -1; SMILES CSCCCCCC[C@@H](C(=O)[O-])N(O)O
- oxidized [NADPH--hemoprotein reductase]: GENERIC:11965; reactive part FMN (CHEBI:58210)
- H2O [water]: CHEBI:15377; formula H2O, charge 0; SMILES O
- H(+) [hydron]: CHEBI:15378; formula H, charge 1; SMILES [H+]
Reaction SMILES (left to right): CSCCCCCC[C@H](NO)C(=O)[O-].CC1=C(C)C=C2C(=C1)NC1=C(NC(=O)NC1=O)N2C[C@H](O)[C@H](O)[C@H](O)COP(=O)([O-])[O-].O=O>>CSCCCCCC[C@@H](C(=O)[O-])N(O)O.CC1=C(C)C=C2C(=C1)/N=C1/C(=O)[N-]C(=O)N=C1N2C[C@H](O)[C@H](O)[C@H](O)COP(=O)([O-])[O-].[H]O[H].[H+]
Status: approved, chemically balanced.
Cross-references: MetaCyc RXN-13024
Comment: RHEA:25727 part of RHEA:33243
Specific form of: an L-N-hydroxypolyhomomethionine + reduced [NADPH--hemoprotein reductase] + O2 = an L-N,N-dihydroxypolyhomomethionine + oxidized [NADPH--hemoprotein reductase] + H2O + H(+) (RHEA:51976)

Literature: PMID:12609033, PMID:11133994
